Pathway figure: Comparison of Leu Biosynthesis with the Chain Elongation Pathway of Met-Derived Glucosinolate Biosynthesis.The enzymes and numbers of genes identified in silico in the Arabidopsis genome are given in gray
Paper: BRANCHED-CHAIN AMINOTRANSFERASE4 Is Part of the Chain Elongation Pathway in the Biosynthesis of Methionine-Derived Glucosinolates in Arabidopsis. Joachim Schuster, et al. Plant Cell. 2006 Oct;18(10):2664-2679. PMC1626624, Figure 7

Caption: Comparison of Leu Biosynthesis with the Chain Elongation Pathway of Met-Derived Glucosinolate Biosynthesis.The enzymes and numbers of genes identified in silico in the Arabidopsis genome are given in gray. For acetohydroxyacid synthase genes, two regulatory subunits and a single catalytic subunit can be detected, and for isopropylmalate isomerase genes, at least one large and three small subunits can be detected in Arabidopsis. The dashed line indicates that 5-methylthio-2-oxopentanoate (or longer 2-oxo acids) can undergo another condensation step with acetyl-CoA for further chain elongation. Light-gray box, Leu biosynthesis; dark-gray box, chain elongation pathway of Met-derived glucosinolate biosynthesis. AHAS, acetohydroxyacid synthase; KARI, ketolacid reducto-isomerase; DHAD, dihydroxyacid dehydratase; IPMS, isopropylmalate synthase; IPMI, isopropylmalate isomerase (also called dehydratase); and IPMDH, isopropylmalate dehydrogenase.
